N-acetylneuraminate degradation in Bacillus pumilus (strain SAFR-032)

Class: Amino-sugar metabolism

Sub-pathway: D-fructose 6-phosphate from N-acetylneuraminate
Step 5 of 5: Glucosamine-6-phosphate deaminase, gene nagB (BPUM_3139), UniProt A8FHS6, EC 3.5.99.6
  alpha-D-glucosamine 6-phosphate + H2O = beta-D-fructose 6-phosphate + NH4(+) [RHEA:12172]
  Function: Catalyzes the reversible isomerization-deamination of glucosamine 6-phosphate (GlcN6P) to form fructose 6-phosphate (Fru6P) and ammonium ion.
  Evidence for the pathway: by sequence model
